Link between disorders of lipid metabolism and the pathogenesis of glaucoma
Association between Disorders of Lipid Metabolism and Oculopathy: An Overview. Yuanting Yang, et al. Int J Med Sci. 2025;22(15). PMC12492367, F4

Link between disorders of lipid metabolism and the pathogenesis of glaucoma. Lipid metabolism disorders, with increased saturated fatty acids in the body, trigger endoplasmic reticulum stress (ERS), exacerbate mitochondrial dysfunction and reactive oxygen species production, activate the JNK/p38 MAPK pathway, and an imbalance in the Bax/Bcl-2 ratio, causing apoptosis of the retinal ganglion cells (RGC). Lipids also promote atherosclerosis and vascular endothelial cell damage, resulting in microcirculatory impairment of blood flow, reduced blood supply, and decreased blood supply to the optic nerve from the short posterior ciliary artery, leading to optic nerve atrophy. In addition, lipid disorders affect SREPB-1 expression, resulting in lipid deposition in the trabecular meshwork, causing lectin-like oxidized LDL receptor-1 (Lox-1) uptake of oxidized LDL, activation of the NF-kB signaling pathway, and elevated expression of IL-6 and TNF-α, resulting in inflammatory damage to the optic nerve. Lipid deposition in the trabecular meshwork also causes oxidative stress and remodeling of the trabecular meshwork extracellular matrix (ECM), resulting in trabecular meshwork cellular damage, increased resistance to outflow of aqueous humor, and impaired aqueous drainage, which ultimately leads to elevated intraocular pressure. The mechanisms of action, such as changes in intraocular pressure and optic nerve atrophy, are coordinated to promote glaucoma in the figure. Created in BioRender. 1, 1. (2025) https://BioRender.com/qwzyxcw

Text mining of the figure suggests these Homo sapiens genes: MAPK1, MAPK3, MAPK11, MAPK12, MAPK13, MAPK14, MAPK8, MAPK9, MAPK10, CRK, AIMP2, GRAP2, AHSA1, POLDIP2, BAX, BCL2, LPO, RPLP0, OLR1, NFKB1, IL6, TNF, TGFB1, TGFB2, TGFB3
